Hdac3: innate immunity interactions
Curated in InnateDB. Organism: Mus musculus.

Complex of 3 interactors (physical association). anti bait coimmunoprecipitation, fibroblast, embryonic fibroblast cell line, PMID 22253232
Complex of 3 interactors (physical association; Irf7 dna). chromatin immunoprecipitation assay, macrophage, bone marrow, PMID 22982991
Hdac3 interacts with Alpl (physical association; Alpl dna). chromatin immunoprecipitation assay, fibroblast, embryonic fibroblast cell line, PMID 22270475
Hdac3 interacts with App (physical association; App dna). chromatin immunoprecipitation assay, neuroblast, neuroblastoma cell line, PMID 26510981
Hdac3 interacts with Cflar (physical association; Cflar dna). chromatin immunoprecipitation assay, splenocyte, PMID 21346255
Hdac3 interacts with Nfkb1 (physical association). anti bait coimmunoprecipitation, pro-B cell, peripheral blood, PMID 21346255; anti bait coimmunoprecipitation, PMID 22891325
Hdac3 physically interacts with Relb (physical interaction). chromatin immunoprecipitation assays, dendritic cell, bone marrow, PMID 16239345